One subsystem of Ankrah2021 - Genome scale metabolic model of Drosophila gut microbe Acetobacter tropicalis (BioModels MODEL2002040004), a genome-scale metabolic model of Acetobacter tropicalis: 11 reactions and 4 genes.

1. Acyl-CoA dehydrogenase (hexanoyl-CoA), EC 1.3.8.1
   FAD + Hexanoyl-CoA (n-C6:0CoA) <=> FADH2 + trans-Hex-2-enoyl-CoA  (cytoplasm)
   Genes: AtDm6_3191 or AtDm6_3231

2. Acyl-CoA dehydrogenase (butanoyl-CoA), EC 1.3.8.1
   Crotonoyl-CoA + H+ + NADH => Butanoyl-CoA + NAD+  (cytoplasm)
   Genes: AtDm6_3191 or AtDm6_3231

3. Acetyl-CoA C-acyltransferase (butanoyl-CoA) (r), EC 2.3.1.9, 2.3.1.16
   Acetyl-CoA + Butanoyl-CoA <=> 3-Oxohexanoyl-CoA + CoA  (cytoplasm)
   Genes: AtDm6_2760 or AtDm6_2515

4. Acyl CoA dehydrogenase  isobutyryl CoA, EC 1.3.8.1
   2 Isobutyryl-CoA + O2 => 2 2-Methylprop-2-enoyl-CoA + 2 H2O  (cytoplasm)
   Genes: AtDm6_3191 or AtDm6_3231

5. Acyl CoA dehydrogenase  2 methylbutnoyl CoA, EC 1.3.8.1
   2 2-Methylbutanoyl-CoA + O2 => 2 Trans-2-Methylbut-2-enoyl-CoA + 2 H2O  (cytoplasm)
   Genes: AtDm6_3191 or AtDm6_3231

6. Acetyl-CoA C-acetyltransferase, EC 2.3.1.9
   2 Acetyl-CoA <=> Acetoacetyl-CoA + CoA  (cytoplasm)
   Genes: AtDm6_2760 or AtDm6_2515

7. Acetyl-CoA C-acyltransferase (hexanoyl-CoA) (r), EC 2.3.1.9, 2.3.1.16
   Acetyl-CoA + Hexanoyl-CoA (n-C6:0CoA) <=> 3-Oxooctanoyl-CoA + CoA  (cytoplasm)
   Genes: AtDm6_2760 or AtDm6_2515

8. Acetyl-CoA C-acyltransferase (octanoyl-CoA) (r), EC 2.3.1.9, 2.3.1.16
   Acetyl-CoA + Octanoyl-CoA (n-C8:0CoA) <=> 3-Oxodecanoyl-CoA + CoA  (cytoplasm)
   Genes: AtDm6_2760 or AtDm6_2515

9. Acetyl-CoA C-acyltransferase (decanoyl-CoA) (r), EC 2.3.1.9, 2.3.1.16
   Acetyl-CoA + Decanoyl-CoA (n-C10:0CoA) <=> 3-Oxododecanoyl-CoA + CoA  (cytoplasm)
   Genes: AtDm6_2760 or AtDm6_2515

10. Acetyl-CoA C-acyltransferase (dodecanoyl-CoA) (r), EC 2.3.1.9, 2.3.1.16
   Acetyl-CoA + Dodecanoyl-CoA (n-C12:0CoA) <=> 3-Oxotetradecanoyl-CoA + CoA  (cytoplasm)
   Genes: AtDm6_2760 or AtDm6_2515

11. Acetyl-CoA C-acyltransferase (tetradecanoyl-CoA) (r), EC 2.3.1.9, 2.3.1.16, 2.3.1.155
   Acetyl-CoA + Tetradecanoyl-CoA (n-C14:0CoA) <=> 3-Oxohexadecanoyl-CoA + CoA  (cytoplasm)
   Genes: AtDm6_2760 or AtDm6_2515

Subsystem: Fatty acid metabolism